# hsa-miR-1307-3p

Organism: Mus musculus
Source: miRTarBase
Content: experimentally tested microRNA to target interactions; genes are those of the organism named

Weak evidence from HITS-CLIP聽, PMID 24038734 (1):
- Fbxo6 (F-box protein 6)
